Alternative RNA splicing regulates the timing of flowering transition through diverse regulatory mechanisms
Alternative RNA Splicing Expands the Developmental Plasticity of Flowering Transition. Young-Joon Park, et al. Front Plant Sci. 2019;10:606. PMC6517538, F1

Alternative RNA splicing regulates the timing of flowering transition through diverse regulatory mechanisms. In response to developmental and environmental cues, numerous flowering time genes undergo alternative splicing. The alternatively spliced RNA isoforms are regulated either at the RNA level through the NMD pathway or translated to multiple protein products. The alternatively spliced protein variants modulate the stability or function of different variants by forming heterodimers. They also interact differentially with their interacting partners in a competitive manner. (A) Attenuation of the DNA binding affinity of COα by forming non-DNA-binding, COα-COβ heterodimers in photoperiodic flowering. While the COα-COα homodimers are able to efficiently bind to DNA, the COα-COβ heterodimers are excluded from DNA binding. (B) Facilitation of the interaction of COα with the COP1 E3 ubiquitin ligase by COβ in photoperiodic flowering. While COα monomers are poorly targeted by COP1, COβ facilitates the interaction of COα with COP1, resulting in an elevated ubiquitin-mediated degradation of the COα proteins. (C) Differential stabilization of alternatively spliced transcripts against NMD pathway in thermosensory flowering. The alternatively spliced transcripts are degraded through the NMD pathway. (D) Attenuation of the FT2α/FDL2/14-3-3 florigenic complex formation by FT2β in aging-induced flowering time control. The alternatively spliced protein isoform FT2β inhibits the formation of the FT2α-containing florigenic complexes by forming FT2α-FT2β heterodimers in Brachypodium.

Candidate Homo sapiens genes, from OCR of the figure and alias matching: COP1
